Relations between molecules in a Homo sapiens pathway from INOH.
Pathway Commons derived these pairs by rule from the database's reactions. Any PMIDs belong to those reactions, and may not test the pair. Where INOH names a whole class, such as kinases, every member is listed, tested or not.

Acetic acid is consumed under control of ALDH1A1, ALDH1A2, ALDH1B1, ALDH2, ALDH3A2, ALDH7A1, ALDH9A1.
acetaldehyde is consumed under control of ALDH1A1 [PMID 224930, 10631996, 10998257, 12616643, 18940187, 23220590]; ALDH1A2, ALDH3A2, ALDH7A1 [PMID 12616643]; ALDH1B1 [PMID 18196, 4065146, 7779080, 10631996, 18983992, 18983993 and 3 more]; ALDH2 [PMID 18196, 4065146, 8512495, 8850269, 9273829, 10631996 and 17 more]; ALDH9A1 [PMID 12616643, 18940187].
Acetic acid is used to produce acetaldehyde.
acetaldehyde is used to produce Acetic acid.
Each of ALDH1A1, ALDH1A2, ALDH1B1, ALDH3A2, ALDH7A1, ALDH9A1 controls production of Acetic acid, acetaldehyde.
ALDH2 controls production of Acetic acid; acetaldehyde [PMID 10940605].

Genes (7): ALDH1A1, ALDH1A2, ALDH1B1, ALDH2, ALDH3A2, ALDH7A1, ALDH9A1
Small molecules (2): Acetic acid; acetaldehyde

Pathway: NAD+ + Acetaldehyde + H2O = NADH + Acetic acid ( Pyruvate metabolism )